IFNAR
Type: complex
Organism: Homo sapiens
Identifier: SIGNOR-C243
Members: IFNAR1, IFNAR2

Curated causal relations that act on it:
- IFNA1 up-regulates the activity of IFNAR (complex) by binding.
  Evidence (PMID 11278538; Homo sapiens): Ifn-alpha, ifn-beta, and ifn-omega, induce somewhat different cellular effects but act through a common receptor complex, ifnar, composed of subunits ifnar-1 and ifnar-2.
- IFNB1 (Interferon beta) up-regulates the activity of IFNAR (complex) by binding.
  Evidence (PMID 11278538; Homo sapiens): Ifn-alpha, ifn-beta, and ifn-omega, induce somewhat different cellular effects but act through a common receptor complex, ifnar, composed of subunits ifnar-1 and ifnar-2.
- IFNW1 (Interferon omega-1) up-regulates the activity of IFNAR (complex) by binding.
  Evidence (PMID 11278538; Homo sapiens): Ifn-alpha, ifn-beta, and ifn-omega, induce somewhat different cellular effects but act through a common receptor complex, ifnar, composed of subunits ifnar-1 and ifnar-2.
- Interferon-type-I (protein family: IFNA1, IFNA2, IFNA10, IFNA7, IFNA21, IFNA5, IFNA14, IFNA17, IFNB1, IFNW1, IFNA6, IFNA4, IFNA16, IFNA8, IFNK) up-regulates the activity of IFNAR (complex) by binding.
  Evidence (PMID 11278538; Homo sapiens): Interferons have antiviral, antigrowth and immunomodulatory effects. The human type I interferons, IFN-alpha, IFN-beta, and IFN-omega, induce somewhat different cellular effects but act through a common receptor complex, IFNAR, composed of subunits IFNAR-1 and IFNAR-2. Human IFNAR-2 binds all type I IFNs but with lower affinity and different specificity than the IFNAR complex. Human IFNAR-1 has low intrinsic binding of human IFNs but strongly affects the affinity and differential ligand specificity of the IFNAR complex.
- 3a (ORF3a protein, Severe acute respiratory syndrome-related coronavirus) down-regulates the quantity of IFNAR (complex) (indirect).
  Evidence (PMID 20020050; Homo sapiens): The 3a protein was found to induce serine phosphorylation within the IFN alpha-receptor subunit 1 (IFNAR1) degradation motif and to increase IFNAR1 ubiquitination. Confocal microscopic analysis showed increased translocation of IFNAR1 into the lysosomal compartment and flow cytometry showed reduced levels of IFNAR1 in 3a-expressing cells. These results provide further mechanistic details of the pro-apoptotic effects of the SARS-CoV 3a protein, and suggest a potential role for it in attenuating interferon responses and innate immunity.
- LMP2 (Latent membrane protein 2, Human herpesvirus 4 strain B95-8) destabilizes IFNAR (complex) (indirect).
  Evidence (PMID 19718044; Homo sapiens): The EBV-encoded Latent Membrane Proteins, LMP2A and LMP2B, Limit the Actions of Interferon by Targeting Interferon Receptors for Degradation.LMP2A and LMP2B increase the turnover and degradation of IFNAR1 and IFNGR1. LMP2A and LMP2B reduce the half-life of IFNAR1 and IFNGR1.
- IFNAR1 (Interferon alpha/beta receptor 1) is a component of IFNAR (complex).
  Evidence (PMID 11278538; Homo sapiens): The human type I interferons, IFN-alpha, IFN-beta, and IFN-omega, induce somewhat different cellular effects but act through a common receptor complex, IFNAR, composed of subunits IFNAR-1 and IFNAR-2. Human IFNAR-2 binds all type I IFNs but with lower affinity and different specificity than the IFNAR complex. Human IFNAR-1 has low intrinsic binding of human IFNs but strongly affects the affinity and differential ligand specificity of the IFNAR complex.
- IFNAR2 (Interferon alpha/beta receptor 2) is a component of IFNAR (complex).
  Evidence (PMID 11278538; Homo sapiens): The human type I interferons, IFN-alpha, IFN-beta, and IFN-omega, induce somewhat different cellular effects but act through a common receptor complex, IFNAR, composed of subunits IFNAR-1 and IFNAR-2. Human IFNAR-2 binds all type I IFNs but with lower affinity and different specificity than the IFNAR complex. Human IFNAR-1 has low intrinsic binding of human IFNs but strongly affects the affinity and differential ligand specificity of the IFNAR complex.